ROD1 (Phosphatidylcholine:diacylglycerol cholinephosphotransferase 1, Q9LVZ7), Arabidopsis thaliana
============================================================

Lipid metabolism enzyme curated in SwissLipids (SLP:000001901). Curated reactions: 1.

- 1 1,2-ditetradecanoyl-sn-glycero-3-phosphocholine + 1 1,2-di-(9Z-octadecenoyl)-sn-glycerol => 1 1,2-di-(9Z-octadecenoyl)-sn-glycero-3-phosphocholine + 1 1,2-ditetradecanoyl-sn-glycerol [RHEA:56413]